uchl3 (ZFIN:ZDB-GENE-050522-158)
Organism: Danio rerio
Type: Gene Ontology causal activity model

Annotated activities:
- uchl3 acts causally upstream of or within cranial skeletal system development [mutant phenotype: PMID 28450118]
- uchl3 acts causally upstream of or within Notch signaling pathway [mutant phenotype: PMID 20040115]